Proposed scheme of nutmeg action in soleus muscle
Nutmeg Extract Increases Skeletal Muscle Mass in Aging Rats Partly via IGF1-AKT-mTOR Pathway and Inhibition of Autophagy. Yuni Susanti Pratiwi, et al. Evid Based Complement Alternat Med. 2018;2018:2810840. PMC6311876, Figure 5

Proposed scheme of nutmeg action in soleus muscle. Activation of phosphatidylinositol 3-kinase (PI3K) pathway can promote skeletal muscle hypertrophy and increase skeletal muscle mass. This pathway's effect on skeletal muscle has implicated most prominently downstream of IGF1 signalling. IGF1 can lead to muscle hypertrophy coming predominantly through its ability to activate the PI3K/AKT signalling pathway. AKT is a serine-threonine protein kinase that can induce protein synthesis by activating mTOR and its downstream effectors. The kinase mTOR interacts with several proteins to form two complexes mTORC1 and mTORC2 that leads to protein synthesis. AKT blocks key mediators of skeletal muscle atrophy transcriptional factor and ubiquitin ligases, thereby inhibiting nuclear translocation of the FoxO. Once phosphorylated by AKT, the FoxOs are excluded from the nucleus, and upregulation of MuRF1 and MAFbx is blocked so it leads to inhibiting protein degradation. Inhibition FoxO also leads to expression autophagy-related genes such as LC3 and thereby the autophagy process also decreased by inhibition of FoxO. The IGF1-AKT-mTOR pathway plays crucial role in muscle mass and function maintenance and also among elderly and can be also one of the potential targets of sarcopenia treatment. Macelignan found in nutmeg extract is already known to have PPAR-γ agonist effect. From previous in vitro study, nutmeg extract shows positive effects toward insulin sensitivity and glucose metabolism. Nutmeg extract may also have another activity that modulates phosphatidylinositol 3-kinase (PI3K) that can induce skeletal muscle hypertrophy or at least preserve muscle mass through protein synthesis via IGF1-AKT-mTOR pathway.
